Treg: A Promising Immunotherapeutic Target in Oral Diseases
Treg: A Promising Immunotherapeutic Target in Oral Diseases. Yujing Zhang, et al. Front Immunol. 2021;12:667862. PMC8222692, F3

Regulatory mechanisms of Treg cells recruitment, proliferation, and function in oral diseases. Macrophages and antigen-presenting cells upregulate the release of cytokine C-C motif ligand 22 (CCL22) in an inflammatory environment and recruit more Treg cells to local tissues in a CC-chemokine receptor 4 (CCR4) dependent manner. Similarly, tumor cells are involved in the release of CCL22 in head and neck cancer. In addition, the binding of IL-2 and its receptor CD25 activated the JAK/STAT5 signaling pathway to induce FOXP3 expression. Transforming growth factor β (TGF-β) also has a positive effect on FOXP3 expression by activating mothers against decapentaplegic homologue 3 (SMAD3) transcription factors. Besides, IL-33 binds to the IL-1 receptor-like 1 (ST2) and further promotes the expression of FOXP3 and proliferation of Treg cells. The PI3K-Akt-mTOR pathway activated by inflammatory Toll-like receptor (TLR) or T cell receptor (TCR) signals may be involved in the FOXP3 expression inhibition and the regulation of Treg proliferation, while FOXP3 can negatively feedback on Akt activation. Post-translational modification of mature FOXP3 protein, such as acetylation, enhances both stability and activity of FOXP3. FOXP3 can endow Treg with typical characteristics, such as cytotoxic T-lymphocyte–associated antigen 4 (CTLA-4) and glucocorticoid-induced tumor necrosis factor receptor family-related protein (GITR). APC, antigen-presenting cells; CNS, conserved non-coding sequence; IL-2R, IL-2 receptor; LPS, lipopolysaccharide; mTOR, mechanistic target of rapamycin; PI3K, phosphoinositide 3-kinase; JAKs, Janus kinases; STAT5, signal transducer and activator of transcription 5; PI3K, phosphoinositide 3-kinase; mTOR, mammalian target of rapamycin; TGF-βR, TGFβ receptor; TLR, Toll-like receptor.

Candidate Homo sapiens genes, from OCR of the figure and alias matching: APC, IL33, CCL22, CCR4, ST2, SMAD3, FOXP3, MTOR, CD28
Candidate Mus musculus genes, from OCR of the figure and alias matching: Apc, Ccl22, Ccr4, Smad3, ag, 107080640, Foxp3, Mtor, Cd28
